Pathway figure: Hypoxia in the tumor microenvironment and targeted therapy
Paper: Role of hypoxia in the tumor microenvironment and targeted therapy. Gaoqi Chen, et al. Front Oncol. 2022;12:961637. PMC9545774, F1
Possible Homo sapiens genes, matched automatically to the figure's text: MTOR, BNIP3, ADAM10, MICA
Possible Mus musculus genes, matched automatically to the figure's text: Mtor, Hif1a, Bnip3, Adam10

Caption: Hypoxia inhibits the immune response by inhibiting immune cells, recruiting immunosuppressive cells, regulating CAFs, promoting tumor cell growth, and mediating immune escape. (A) Anoxic metabolites, lactic acid, and adenosine inhibit T cell effector function and proliferation by blocking the mTOR pathway and interacting with the A2A receptor on the T cell surface. Hypoxia promotes T cell apoptosis and directly inhibits T cell proliferation and differentiation. Hypoxia upregulates IL-10, VEGF, and other cytokines through HIF-1α and inhibits the differentiation and maturation of DCs, leading to the inhibition of T cell function. Moreover, hypoxia-induced high levels of HIF-1α and BNIP3 promote programmed cell death in tumor cells captured by DC. In addition, hypoxia inhibits NK cell function by activating the PI3K/mTOR signaling pathway. (B) Hypoxia induced the mRNA expression of TGF-β, VEGF, IL-6, IL-10, and PD-L1 and promoted CAF participation in the recruitment of MDSCs, Tregs, and type 2 TAMs to maintain the immunosuppressive state of the microenvironment, promoting tumor cells to evade immune surveillance. (C) Hypoxia upregulates the expression of MMP adam10 and induces the immune escape of tumor cells.
